penicillopepsin
EC 3.4.23.20
Class: Hydrolases > Acting on peptide bonds (peptidases) > Aspartic endopeptidases
Also called: peptidase A; Penicillium janthinellum aspartic proteinase; acid protease A; Penicillium citrinum acid proteinase; Penicillium cyclopium acid proteinase; Penicillium expansum acid proteinase; Penicillium janthinellum acid proteinase; Penicillium expansum aspartic proteinase; Penicillium aspartic proteinase; Penicillium caseicolum aspartic proteinase; Penicillium roqueforti acid proteinase; Penicillium duponti aspartic proteinase; Penicillium citrinum aspartic proteinase

Reaction:
* Hydrolysis of proteins with broad specificity similar to that of pepsin A, preferring hydrophobic residues at P1 and P1', but also cleaving Gly20!Glu in the B chain of insulin. Clots milk, and activates trypsinogen

Comment:
* From the imperfect fungus Penicillium janthinellum. In peptidase family A1 (pepsin A family). Closely related enzymes have been isolated from P. roqueforti [2] and P. duponti [3].

Orthologs:
* penicillopepsin (ASPA, PEPA, K28651)

History:
* EC 3.4.23.20 created 1992 (EC 3.4.23.6 created 1992 (EC 3.4.23.6 created 1961 as EC 3.4.4.17, transferred 1972 to EC 3.4.23.6, modified 1981 [EC 3.4.23.7, EC 3.4.23.8, EC 3.4.23.9, EC 3.4.23.10, EC 3.4.99.1, EC 3.4.99.15 and EC 3.4.99.25 all created 1972 and incorporated 1978], part incorporated 1992)

References:
* Mains G et al. The specificity of penicillopepsin. Can J Biochem 49:1134-49 (1971) PMID:4946839
* Zevaco C et al. [Proteolytic system in Penicillium roqueforti. 2. Purification and properties of acid protease] Biochimie 55:1353-60 (1973) PMID:4790849
* Emi S et al. Purification and properties of the thermostable acid protease of Penicillium duponti. Biochemistry 15:842-8 (1976) PMID:2287
* Hofmann T. Penicillopepsin. Methods Enzymol 45:434-52 (1976) PMID:1012008
* Hsu IN et al. Penicillopepsin from Penicillium janthinellum crystal structure at 2.8 A and sequence homology with porcine pepsin. Nature 266:140-5 (1977) PMID:323722
